IRF2 (interferon regulatory factor 2)
Homo sapiens, OmniPath curated transcription factor targets

Targets, with the resources that list them (11):
- BLMH (bleomycin hydrolase): CollecTRI, DoRothEA, HTRI, HTRIdb; PMID 21190945
- IFNB1 (interferon beta 1): CollecTRI, CytReg, DoRothEA, ExTRI, GEREDB, TRRUST; PMID 11090630, 1431317, 15494505, 1630448, 17073600, 1886766, 7630638, 7929448 and 6 more
- IFNGR1 (interferon gamma receptor 1): CollecTRI, DoRothEA, ExTRI, TRRUST; PMID 18281489
- ERAP2 (endoplasmic reticulum aminopeptidase 2): CollecTRI, DoRothEA, TRRUST; PMID 15691326
- CXCR4 (C-X-C motif chemokine receptor 4): CollecTRI, DoRothEA, ExTRI, PAZAR, TRRUST; PMID 21447649
- DST (dystonin): CollecTRI, DoRothEA, ExTRI, GEREDB, NTNU.Curated, SIGNOR, TRRUST; PMID 15560761
- CASP8 (caspase 8): CollecTRI, DoRothEA, ExTRI, HTRI, HTRIdb, ReMap; PMID 17036321
- CEACAM1 (CEA cell adhesion molecule 1): CollecTRI, DoRothEA, HOCOMOCO, HTRI, HTRIdb; PMID 21050451
- CIITA (class II major histocompatibility complex transactivator): CollecTRI, DoRothEA, ExTRI, FANTOM4, NTNU.Curated, SIGNOR, TRRUST; PMID 10557076, 10956389, 11058120, 11464288, 12493643, 14530341
- TAP1 (transporter 1, ATP binding cassette subfamily B member): CollecTRI, DoRothEA, ExTRI, HOCOMOCO, JASPAR, NTNU.Curated, SIGNOR, TRRUST; PMID 15778351
- IL4 (interleukin 4): CollecTRI, CytReg, DoRothEA, ExTRI, JASPAR, TRRUST; PMID 12479817, 7930616
